Eaf2 (MGI:MGI:2146616)
Organism: Mus musculus
Type: Gene Ontology causal activity model

Annotated activities:
- Eaf2 acts causally upstream of or within negative regulation of cell growth [PMID 17873910]
- Eaf2 acts causally upstream of or within positive regulation of DNA-templated transcription [PMID 12761297]
- Eaf2 acts causally upstream of or within negative regulation of epithelial cell proliferation involved in prostate gland development [PMID 17873910]
- Eaf2 acts causally upstream of or within intrinsic apoptotic signaling pathway [PMID 12907652]
- Eaf2 has protein binding; input Ikbkg [PMID 12761297]
Other statements:
- Eaf2 (located in nucleoplasm) [PMID 12761297]
- Eaf2 (located in nucleus) [PMID 12907652]